RNF114: innate immunity interactions
Curated in InnateDB. Organism: Homo sapiens.

- RNF2 (RING1B) physically associates with RNF114 (physical association). coimmunoprecipitation, epithelial cell, prostate gland, PMID 24457600
- SUZ12 physically associates with RNF114 (physical association). anti bait coimmunoprecipitation, epithelial cell, prostate gland, PMID 24457600